# Cinncassiol D1
KEGG compound C17652

[Properties]
Formula: C20H32O5
Exact mass: 352.225
Mol weight: 352.4651

[Cross-references]
PubChem: 96023995
ChEBI: 181941 81247
NIKKAJI: J37.076B
